# neryl-diphosphate diphosphate-lyase [cyclizing; beta-phellandrene-forming]
KEGG reaction R09687

[Equation]
Neryl diphosphate <=> beta-Phellandrene + Diphosphate

[Compounds]
  Diphosphate (C00013, H4P2O7)
  Neryl diphosphate (C02569, C10H20O7P2)
  beta-Phellandrene (C19818, C10H16)

[Substrate-product pairs]
  Neryl diphosphate / beta-Phellandrene (RC02425)

[Enzymes]
  beta-phellandrene synthase (neryl-diphosphate-cyclizing) (EC 4.2.3.51)

[Cross-references]
  RHEA: 27833
